Reaction: an N-acetyl-beta-D-hexosamine (MNXM19591) + RH (MNXM681118) = an N-acetyl-beta-D-hexosaminide (MNXM738510) + H2O (WATER)
Not balanced or not checked.
Compounds:
- an N-acetyl-beta-D-hexosamine (MNXM19591; metacycM:N-acetyl-beta-D-hexosamines), C8H15NO6, charge 0, SMILES CC(=O)NC1C(O)C(O)[C@@H](CO)O[C@H]1O
- RH (MNXM681118; seedM:cpd28035), *, charge 0, SMILES [*]
- an N-acetyl-beta-D-hexosaminide (MNXM738510; metacycM:N-Acetyl-beta-D-Hexosaminides), C8H14NO6*, charge 0, SMILES [*]O[C@@H]1O[C@H](CO)C(O)C(O)C1NC(C)=O
- H2O (WATER; mnx:WATER), H2O, charge 0, SMILES [H]O[H]

The same reaction in each source database:
- ModelSEED: H2O + N-Acetyl-beta-D-Hexosaminides = N-acetyl-beta-D-hexosamines + RH

Names: N-acetyl-beta-hexosaminidase; 3.2.1.52-RXN.c; N-acetyl-beta-D-hexosaminidase; N-acetylhexosaminidase; beta-D-N-acetylhexosaminidase; beta-D-hexosaminidase; beta-N-acetyl-D-hexosaminidase; beta-N-acetyl-D-hexosaminide N-acetylhexosaminohydrolase; beta-N-acetylglucosaminidase; beta-N-acetylhexosaminidase; beta-acetylaminodeoxyhexosidase; beta-acetylhexosaminidinase; beta-hexosaminidase; hexosaminidase; hexosaminidase A; 3.2.1.52-RXN.l; 3.2.1.52-RXN.e
EC numbers: 3.2.1.52 (beta-N-acetylhexosaminidase)
Source identifiers: ModelSEED rxn17969, ModelSEED rxn17970, ModelSEED rxn37975
MetaNetX MNXR174363
